Category: Bone neoplasms
Organism: Homo sapiens
Source: DisGeNet, disease

Members (8):
- BAP1, MMP2, MMP9, NCOA3, PLAU, PLOD2, PTGS2, TGFBR2